Pathway figure: G1regulatory (R-point) controls through cell cycle-regulated Cdk2 activity during ES cell differentiation
Paper: Developmental Activation of the Rb–E2F Pathway and Establishment of Cell Cycle-regulated Cyclin-dependent Kinase Activity during Embryonic Stem Cell Differentiation. Josephine White, et al. Mol Biol Cell. 2005 Apr;16(4):2018-2027. PMC1073679, F6
Automatic matches of the figure's words to Homo sapiens gene names (unchecked): CDK12, CDK16, CDK17, CDK20, CDK14, CDK18, E2F1, CDK19, CDKL3, E2F5, E2F4, CDK13, CDK9, CDKL4, E2F2, CDK8, CDKL5, CDKL1, CDK11B, CDK11A, CDK5, CDK7, E2F3, CDK1, CDK15, E2F7, CDK6, E2F6, RBL1, E2F8, CDK2, CDKL2, CDK3, CDK4, CDK10

Caption: Establishment of G1regulatory (R-point) controls through cell cycle-regulated Cdk2 activity during ES cell differentiation. Pluripotent ES cells exhibit elevated, constitutive Cdk activities, pRb family members are inactive and E2F-dependent transcription is cell cycle independent. During differentiation, Cdk activities collapse and become cell cycle regulated. As part of the establishment of cell cycle regulation, p107 and other pocket proteins (such as pRb and p130) become active and are able to repress E2F target genes during G1. Which of these events occurs first is unknown.
